MNXR114672: lactosylceramide 4-alpha-galactosyltransferase

Reaction: UDP (MNXM1102130) + IV4Gala-nLc4-Cer (MNXM168042) = Paragloboside (MNXM729633) + UDP-D-galactose (MNXM741191)
Not balanced or not checked.
Compounds:
- UDP (MNXM1102130; keggG:G10619)
- IV4Gala-nLc4-Cer (MNXM168042; keggG:G00428)
- Paragloboside (MNXM729633; keggG:G00050)
- UDP-D-galactose (MNXM741191; keggG:G10609)
EC numbers: 2.4.1.228 (lactosylceramide 4-alpha-galactosyltransferase)

The same reaction in each source database:
- KEGG R11375: UDP-D-galactose + Paragloboside <=> UDP + IV4Gala-nLc4-Cer
